Relations of Homo sapiens RABAC1 in Comparative Toxicogenomics Database, through Pathway Commons
This database curates links between chemicals and genes. Its gene-to-gene pairs are inferred by rule, often only because both genes are linked to the same chemical, so the cited papers may not show a direct effect.

RABAC1 is affected by 2,3,7,8-tetrachlorodibenzodioxine [PMID 20106945, 21632981, 33387578, 34747641]; CGP 52608 [PMID 28238834]; Lactic Acid [PMID 30851411]; Resveratrol [PMID 23557933]; Selenium [PMID 19244175]; Vitamin E [PMID 19244175]; aristolochic acid A [PMID 33212167]; atrazine [PMID 22378314]; crocidolite asbestos [PMID 29523930]; cyclosporin A [PMID 20106945, 21632981, 27989131]; doxorubicin [PMID 29803840]; perfluorooctanoic acid [PMID 26879310, 34958885]; quercetin [PMID 21632981]; thapsigargin [PMID 29453283]; tunicamycin [PMID 29453283]; valproic acid [PMID 15901671, 23179753]; vorinostat [PMID 18769122].
RABAC1 is in a complex with RORA.